Organism: Acinetobacter baumannii
Category: Metabolic

Compounds and other labels in the diagram:
D-Glucose

Pathway: Rutas alimentadoras (PW124130)